Model Signaling Network
MicroRNA pharmacogenomics based integrated model of miR-17-92 cluster in sorafenib resistant HCC cells reveals a strategy to forestall drug resistance. Faryal Mehwish Awan, et al. Sci Rep. 2017;7:11448. PMC5597599, F2

The Model Signaling Network. Hypothetical implication of combating sorafenib resistance in HCC via mimics and inhibitors of miR-17-92 cluster. PTEN, Rac, HIF-1α, SOCS3, PIAS3 and MCL1 networks, downstream from EGFR/IL-6 signaling pathway were assembled from various sources. An edge ending with pointed arrow indicates an activation reaction, while an edge ending with a plunger indicates an inhibition reaction.

Text mining of the figure suggests these Homo sapiens genes: JAK2, SOCS3, PTEN, MCL1, HIF1A
